Possible Homo sapiens genes, matched automatically to the figure's text: BID, BCL2, BAX, C6, C3, XIAP, C9

Caption: Figures accompanying the sensitivity analysis. (A) Schematic of the extrinsic apoptosis reaction model. Each color represents a functional pathway. Adapted from Albeck et al. (). (B) Cleavage of PARP to cPARP in response to TRAIL induction. Adapted from Albeck et al. (). (C) Predicted vs. True Td. Quality of linear regression measured by R2 value.
Paper: Systems Biology of Cancer: A Challenging Expedition for Clinical and Quantitative Biologists. Ilya Korsunsky, et al. Front Bioeng Biotechnol. 2014;2:27. PMC4137540, F2
Pathway figure: Figures accompanying the sensitivity analysis
